Carbohydrate Metabolism in Shewanella oneidensis MR-1
Subsystem of OptFlux repository model iSO783, a genome-scale metabolic model of Shewanella oneidensis MR-1. It holds 4 reactions and 5 genes.

1. 4 carboxymuconolactone decarboxylase (CMLDC), EC 4.1.1.44
   2 Carboxy 2 5 dihydro 5 oxofuran 2 acetate + H → 5 Oxo 4 5 dihydrofuran 2 acetate + CO2  (cytosol)
   Genes: SO0083

2. maltose O acetyltransferase (MALTAT), EC 2.3.1.79
   Acetyl CoA + Maltose → Acetyl maltose + Coenzyme A  (cytosol)
   Genes: SO1961

3. 1 4 alpha glucan branching enzyme (GBEZ), EC 2.4.1.18
   ATP + D Glucose → ADP + glycogen + H + Phosphate  (cytosol)
   Genes: SO1494

4. glucan 1 4 alpha glucosidase (GLCGSD), EC 3.2.1.3
   glycogen + H2O → D Glucose  (cytosol)
   Genes: SO2459 or SO2213

Genes: SO0083, SO1494, SO2459, SO2213, SO1961